Pathway: biotin biosynthesis
Organism: Chlorobaculum tepidum (strain ATCC 49652 / DSM 12025 / NBRC 103806 / TLS) (Chlorobium tepidum)

Class: Cofactor biosynthesis

Sub-pathway: biotin from 7,8-diaminononanoate
Step 1 of 2: ATP-dependent dethiobiotin synthetase BioD, gene bioD (CT0048), UniProt Q8KGC0, EC 6.3.3.3
  (7R,8S)-7,8-diammoniononanoate + CO2 + ATP = (4R,5S)-dethiobiotin + ADP + phosphate + 3 H(+) [RHEA:15805]
  Cofactors: Mg(2+)
  Location: Cytoplasm
  Function: Catalyzes a mechanistically unusual reaction, the ATP-dependent insertion of CO2 between the N7 and N8 nitrogen atoms of 7,8-diaminopelargonic acid (DAPA, also called 7,8-diammoniononanoate) to form a ureido ring.
  Evidence for the pathway: by sequence model
Step 2 of 2: Biotin synthase, gene bioB (CT0052), UniProt Q8KGB6, EC 2.8.1.6
  (4R,5S)-dethiobiotin + (sulfur carrier)-SH + 2 reduced [2Fe-2S]-[ferredoxin] + 2 S-adenosyl-L-methionine = (sulfur carrier)-H + biotin + 2 5'-deoxyadenosine + 2 L-methionine + 2 oxidized [2Fe-2S]-[ferredoxin] [RHEA:22060]
  Cofactors: [4Fe-4S] cluster, [2Fe-2S] cluster
  Function: Catalyzes the conversion of dethiobiotin (DTB) to biotin by the insertion of a sulfur atom into dethiobiotin via a radical-based mechanism.
  Evidence for the pathway: by sequence model
